NAD(+) biosynthesis in Thermosipho melanesiensis (strain DSM 12029 / CIP 104789 / BI429)

Class: Cofactor biosynthesis

Sub-pathway: deamido-NAD(+) from nicotinate D-ribonucleotide
Step 1 of 1: Probable nicotinate-nucleotide adenylyltransferase, gene nadD (Tmel_0373), UniProt A6LJZ1, EC 2.7.7.18
  nicotinate beta-D-ribonucleotide + ATP + H(+) = deamido-NAD(+) + diphosphate [RHEA:22860]
  Function: Catalyzes the reversible adenylation of nicotinate mononucleotide (NaMN) to nicotinic acid adenine dinucleotide (NaAD).
  Evidence for the pathway: by sequence model
